Proposed pathway for HOOH/propylene epoxidation to PO on Ti active species
A Review on Understanding and Strengthening of Active Species in Titanium Silicalite‐1 (TS‐1) Catalysts. Yan Xue, et al. Adv Sci (Weinh). 2025 Dec;12(47). PMC12713073, F7

Proposed pathway for HOOH/propylene epoxidation to PO on Ti active species. a,b) Pefective tetra‐coordinated Ti (Ti(OH)(OSi)3). c) Hexa‐coordinatied Ti (mononuclear TiO6, Ti(OH)2(H2O)2(OSi)2) species in TS‐1
